L-valine biosynthesis in Flavobacterium psychrophilum (strain ATCC 49511 / DSM 21280 / CIP 103535 / JIP02/86)

Class: Amino-acid biosynthesis

Sub-pathway: L-valine from pyruvate
Step 3 of 4: Dihydroxy-acid dehydratase, gene ilvD (FP0449), UniProt A6GWT7, EC 4.2.1.9
  (2R)-2,3-dihydroxy-3-methylbutanoate => 3-methyl-2-oxobutanoate + H2O [RHEA:24809]
  (2R,3R)-2,3-dihydroxy-3-methylpentanoate => (S)-3-methyl-2-oxopentanoate + H2O [RHEA:27694]
  Cofactors: [2Fe-2S] cluster, Mg(2+)
  Function: Functions in the biosynthesis of branched-chain amino acids. Catalyzes the dehydration of (2R,3R)-2,3-dihydroxy-3-methylpentanoate (2,3-dihydroxy-3-methylvalerate) into 2-oxo-3-methylpentanoate (2-oxo-3-methylvalerate) and of (2R)-2,3-dihydroxy-3-methylbutanoate (2,3-dihydroxyisovalerate) into 2-oxo-3-methylbutanoate (2-oxoisovalerate), the penultimate precursor to L-isoleucine and L-valine, respectively.
  Evidence for the pathway: by sequence model
